# Zidovudine
Organism: Homo sapiens

Receptors in cell-cell communication lists:
- CXCR4 (C-X-C chemokine receptor type 4): listed by MetaLinksDB; metabolite binding; score 706